Organism: Escherichia coli
Category: Protein Pathway / Gene Regulatory; Cellular Response

## Description
The nucleotide and deoxyribonucleotide operon is a polycistronic operon consisting of the genes DeoC, DeoA, DeoB and DeoD. This operon's transcription is activated by Fis DNA-binding transcriptional dual regulator binding to a -102 bp site off the promoter. This operon can also be activated by having CRP-cAMP DNA-binding transcriptional dual regulator binding either to -93.5 or -40.5. The repression of the operon's transcription can be controlled by multiple sites upsteam the promoter: - DeoR (DeoR DNA-binding transcriptional repressor) -887, -309, -8 for promoter deop2 and -609, -8, and 269 for promoter deop1 - CRP-cAMP DNA-binding transcriptional dual regulator binding at -93.5 for promoter deop2 - CytR (CytR DNA-binding transcriptional repressor) -87.5, -70.5, -61 for promoter deop2 -ModE-MoO42- DNA-binding transcriptional dual regulator -35 for promoter deop2

## Reactions
1. ModE (modE) + Molybdate => ModE-MoO42- DNA-binding transcriptional dual regulator (modE)

## Proteins
Transcriptional regulator ModE (modE, P0A9G8)

## Metabolites
Molybdate

## References
PMID 6780756, PMID 2667765, PMID 8626289, PMID 12667072, PMID 10347150, PMID 1715855, PMID 810659, PMID 8564363, PMID 8550508, PMID 8905232

Pathway: Operon: Nucleotide and Deoxyribonucleotide Catabolism Inactivation V (SMP0002288, PW002356)